EC 3.1.3.51: dolichyl-phosphatase

Other names: dolichol phosphate phosphatase
Class: Hydrolases (EC 3.-.-.-) > Acting on ester bonds (EC 3.1.-.-) > Phosphoric monoester hydrolases (EC 3.1.3.-)
Reaction catalysed:
- a di-trans,poly-cis-dolichyl phosphate + H2O = a di-trans,poly-cis-dolichol + phosphate
Rhea reactions: a di-trans,poly-cis-dolichyl phosphate + H2O = a di-trans,poly-cis-dolichol + phosphate (RHEA:13797)
